RFX4 (regulatory factor X, 4 (influences HLA class II expression))
Signalling relations curated in SPIKE. Organism: Homo sapiens.

- Interacts with: RFX3 (IP) [PMID 16189514]; RFX2 (IP) [PMID 16189514]